naphthyl glucuronide
Homo sapiens, Comparative Toxicogenomics Database, MeSH C029091

Interactions in context:
- naphthyl glucuronide inhibits the reaction [ABCC4 protein results in increased transport of Methotrexate] (PMID 11856762)
